Uridine Diphosphate
organism not stated, Comparative Toxicogenomics Database, MeSH D014530

Uridine Diphosphate results in increased activity of protein:
- P2RY6 (PMID 18523137)
